Ribonuclease I (rna, b0611, UniProt P21338)

Organism: Escherichia coli K-12 MG1655
EC: 4.6.1.21
General function: RNA phosphodiester bond hydrolysis, endonucleolytic
Specific function: One of the few RNases that cleaves the phosphodiester bond between any two nucleotide. Shows a preference for cytidylic or guanylic acid.

Gene Ontology:
Function: cytoplasm; endonuclease activity; endoribonuclease activity; Enterobacter ribonuclease activity; extracellular region; periplasmic space; ribonuclease T2 activity; RNA binding; RNA catabolic process; RNA phosphodiester bond hydrolysis; RNA phosphodiester bond hydrolysis, endonucleolytic